a 1,2-diacyl-sn-glycero-3-phospho-(1D-myo-inositol) + ATP = a 1,2-diacyl-sn-glycero-3-phospho-(1D-myo-inositol-5-phosphate) + ADP + H(+)
Rhea reaction RHEA:44680

Left side:
- a 1,2-diacyl-sn-glycero-3-phospho-(1D-myo-inositol) [1-phosphatidyl-1D-myo-inositol(1−)]: CHEBI:57880; formula C11H16O13PR2, charge -1; SMILES *C(=O)OC[C@H](COP(=O)([O-])O[C@@H]1[C@H](O)[C@H](O)[C@@H](O)[C@H](O)[C@H]1O)OC(*)=O
- ATP [ATP(4−)]: CHEBI:30616; formula C10H12N5O13P3, charge -4; SMILES Nc1ncnc2c1ncn2[C@@H]1O[C@H](COP(=O)([O-])OP(=O)([O-])OP(=O)([O-])[O-])[C@@H](O)[C@H]1O
Right side:
- a 1,2-diacyl-sn-glycero-3-phospho-(1D-myo-inositol-5-phosphate) [1-phosphatidyl-1D-myo-inositol 5-phosphate(3−)]: CHEBI:57795; formula C11H15O16P2R2, charge -3; SMILES *C(=O)OC[C@H](COP(=O)([O-])O[C@H]1[C@H](O)[C@@H](OP(=O)([O-])[O-])[C@H](O)[C@@H](O)[C@H]1O)OC(*)=O
- ADP [ADP(3−)]: CHEBI:456216; formula C10H12N5O10P2, charge -3; SMILES Nc1ncnc2c1ncn2[C@@H]1O[C@H](COP(=O)([O-])OP(=O)([O-])[O-])[C@@H](O)[C@H]1O
- H(+) [hydron]: CHEBI:15378; formula H, charge 1; SMILES [H+]
Reaction SMILES (left to right): *C(=O)OC[C@H](COP(=O)([O-])O[C@@H]1[C@H](O)[C@H](O)[C@@H](O)[C@H](O)[C@H]1O)OC(*)=O.NC1=NC=NC2=C1N=CN2[C@@H]1O[C@H](COP(=O)([O-])OP(=O)([O-])OP(=O)([O-])[O-])[C@@H](O)[C@H]1O>>*C(=O)OC[C@]([H])(COP(=O)([O-])O[C@H]1[C@H](O)[C@@H](OP(=O)([O-])[O-])[C@H](O)[C@@H](O)[C@H]1O)OC(*)=O.NC1=NC=NC2=C1N=CN2[C@@H]1O[C@H](COP(=O)([O-])OP(=O)([O-])[O-])[C@@H](O)[C@H]1O.[H+]
Status: approved, chemically balanced.
Gene Ontology function: GO:0052810 1-phosphatidylinositol-5-kinase activity
Cross-references: Reactome R-HSA-1675810.2; Reactome R-HSA-1675866.2

Enzymes curated in Swiss-Prot (3 proteins, 3 organisms):
- Homo sapiens (Human): PIKFYVE, 1-phosphatidylinositol 3-phosphate 5-kinase (Q9Y2I7; physiological direction left-to-right; experimental; PMID:22621786)
- Mus musculus (Mouse): Pikfyve, 1-phosphatidylinositol 3-phosphate 5-kinase (Q9Z1T6; physiological direction left-to-right; experimental; PMID:10419465, PMID:21349843, PMID:22621786, PMID:23673157)
- Dictyostelium discoideum (Social amoeba): pip5k3, 1-phosphatidylinositol 3-phosphate 5-kinase (B0G126; physiological direction left-to-right; by similarity)

Literature: PMID:22942276
